Target-pathway network analyses results
Network Pharmacology Deciphering Mechanisms of Volatiles of Wendan Granule for the Treatment of Alzheimer's Disease. Jun-feng Liu, et al. Evid Based Complement Alternat Med. 2019;2019:7826769. PMC6390244, F4

Target-pathway network analyses results. The red triangle nodes represented the targets while the blue circle nodes represented the pathways. The target proteins were linked with their corresponding pathways. Nodes sizes were proportional to their degrees (abbreviations: SP: signaling pathway; MB: metabolism; NAFLD: nonalcoholic fatty liver disease; and ALS: amyotrophic lateral sclerosis.).

Possible Homo sapiens genes, matched automatically to the figure's text: MB, PKIA, TNF, MAOB, OMP, SLC6A3, PTGS2, GRIA2, GABRA2, GABRA1, ADRA2A, ADRA2C, CHRM2, ADRA1B, ADRB2, ADRB1, ADRA1D, ADRA1A, CHRM3, SCN5A, LTA4H, SLC6A2
